Automatic matches of the figure's words to Homo sapiens gene names (unchecked): MTOR, ERBB2, ERBB3, IRS1, MIR125B2, PTEN, TSC1, DEPTOR, TSC2, RHEB, ATG13, EIF4E

Caption: The PI3K/AKT/mTOR signaling pathway and a proposed model for its regulation through the evaluated miRNAs. a Diagram showing the targets of miR-101-2, miR-125b-2 and miR-451a within the PI3K/AKT/mTOR pathway. Target genes are in red and miRNAs are in blue. b Potential binding sites of miR-101-2 on the MTOR 3′-UTR sequence, potential binding site of miR-451a on the TSC1 3′-UTR sequence and potential binding sites of miR-101-2 and miR-125b-2 on the PIK3CB 3′-UTR sequence in human
Paper: miR-101-2, miR-125b-2 and miR-451a act as potential tumor suppressors in gastric cancer through regulation of the PI3K/AKT/mTOR pathway. Ismael Riquelme, et al. Cell Oncol (Dordr). ;39(1):23-33. PMC4751587, F2
Pathway figure: PI3K/AKT/mTOR signaling pathway and a proposed model for its regulation through the evaluated miRNAs
